Reaction: thiamine diphosphate [side 1] + 2 H2O [side 2] = thiamine diphosphate [side 2] + 2 H2O [side 1]
Mass and charge balanced. Transport between compartments.
Compounds:
- thiamine diphosphate (MNXM256; chebi:58937), C12H16N4O7P2S, charge -2, SMILES CC1=NC(N)=C(C[N+]2=CSC(CCOP(=O)([O-])OP(=O)([O-])[O-])=C2C)C=N1
- H2O (WATER; mnx:WATER), H2O, charge 0, SMILES [H]O[H]

The same reaction in each source database:
- BiGG: 2 H2O H2O [cytosol] + Thiamine diphosphate [mitochondrion] = Thiamine diphosphate [cytosol] + 2 H2O H2O [mitochondrion]
- VMH: 2 Water [mitochondrion] + Thiamine diphosphate [cytosol] => 2 Water [cytosol] + Thiamine diphosphate [mitochondrion]

Names: Thiamine diphosphate transport in via anion antiport, mitochondria

Source identifiers: BiGG THMPPtm_cho, VMH THMPPtm
MetaNetX MNXR146543
